Relations of Homo sapiens TMEM70 in Comparative Toxicogenomics Database, through Pathway Commons
Gene-to-gene relations here were derived automatically, often by joining two papers through a shared chemical. They need not mean that one gene acts on the other.

TMEM70 has its state changed by AQP7 [PMID 11972053, 32406909]; AQP9 [PMID 11972053, 19341753, 32406909]; AS3MT [PMID 28537708, 32406909]; CTSL [PMID 23968587, 32406909]; GSTO1 [PMID 16930657, 32406909]; PNP [PMID 12928150, 19248796, 32406909]; SLCO1B1 [PMID 16479312, 32406909].
TMEM70 is affected by 2,2',4,4'-Tetrabromodiphenyl ether [PMID 19095052]; Arsenic Trioxide [PMID 21461292]; Resveratrol [PMID 23557933]; all-trans-retinoic acid [PMID 21934132]; aristolochic acid A [PMID 33212167]; arsenite(3-) [PMID 32406909]; copper(II) sulfate [PMID 19549813]; dicrotophos [PMID 28302478]; doxorubicin [PMID 29803840]; hydrogen peroxide [PMID 20044591]; ivermectin [PMID 32959892]; lead(0) [PMID 22313790]; methyl methanesulfonate [PMID 23649840]; methylmercury chloride [PMID 28001369]; paracetamol [PMID 22230336]; thapsigargin [PMID 22378314]; valproic acid [PMID 23179753, 25979313].
TMEM70 is in a complex with G3BP1.